MRPL41 (mitochondrial ribosomal protein L41)
Signalling relations curated in SPIKE. Organism: Homo sapiens.

- Interacts with: SMURF2 (Y2H) [PMID 18157088]; RAB5IF (Y2H) [PMID 17145710]; EEF1G (Y2H) [PMID 16169070]; TRIM63 [PMID 18157088]; FUNDC2 (Y2H) [PMID 16169070]